Carbaryl
Mytilus trossulus, Comparative Toxicogenomics Database, MeSH D012721

Carbaryl results in decreased activity of protein:
- ACHE (PMID 20390930)
